Cdk5-Cdk5r1 complex
Organism: Rattus norvegicus
Source: CORUM 5.0

Subunits:
1. Cdk5
2. Cdk5r1